RHOD: innate immunity interactions
Curated in InnateDB. Organism: Homo sapiens.

- HRAS physically interacts with RHOD (physical interaction). coimmunoprecipitation, endothelial cell, umbilical vein endothelial cell line, PMID 15187129